Possible Homo sapiens genes, matched automatically to the figure's text: MAPK1, ADCY5, MAP2K2, SIRT1, MAPK3, EIF2AK3, MAP2K1

Caption: Signaling diagram for AC5 regulation of MnSOD through the SIRT1/FoxO3a and the MEK/ERK pathway. Imbalance between reactive oxygen species production and the intracellular anti-oxidant system results in the intolerance of AC5 Tg to stress.
Paper: Type 5 Adenylyl Cyclase Increases Oxidative Stress by Transcriptional Regulation of MnSOD via the SIRT1/FoxO3a Pathway. Lo Lai, et al. Circulation. ;127(16):1692-1701. PMC3980473, F6
Pathway figure: Signaling diagram for AC5 regulation of MnSOD through the SIRT1/FoxO3a and the MEK/ERK pathway
